Protein: PSMC5 (proteasome 26S subunit, ATPase 5)
Species: Homo sapiens
Database: PhosphoSitePlus regulatory sites
Protein type: Nuclear receptor co-regulator; Proteasome complex; Ubiquitin conjugating system
UniProt: P62195

Modified sites with a known effect (1):
- S120 phosphorylation: RVALRNDsYTLHKIL | domain Prot_ATP_ID_OB | function: activity, induced; molecular association, regulation | note: proteosome activity enhanced,delays formation HTT aggregates; S120A mutation blocks proteasome function in vivo | PMID 17565987; 23275441
